Pentose phosphate pathway in Burkholderia lata (strain ATCC 17760 / DSM 23089 / LMG 22485 / NCIMB 9086 / R18194 / 383)

Class: Carbohydrate degradation

Sub-pathway: D-ribose 5-phosphate from D-ribulose 5-phosphate (non-oxidative stage)
Step 1 of 1: Ribose-5-phosphate isomerase A, gene rpiA (Bcep18194_A4691), UniProt Q39GY0, EC 5.3.1.6
  aldehydo-D-ribose 5-phosphate = D-ribulose 5-phosphate [RHEA:14657]
  Function: Catalyzes the reversible conversion of ribose-5-phosphate to ribulose 5-phosphate.
  Evidence for the pathway: by sequence model

Sub-pathway: D-glyceraldehyde 3-phosphate and beta-D-fructose 6-phosphate from D-ribose 5-phosphate and D-xylulose 5-phosphate (non-oxidative stage)
Step 2 of 3: Transaldolase, gene tal (Bcep18194_A5677), UniProt Q39E45, EC 2.2.1.2
  D-sedoheptulose 7-phosphate + D-glyceraldehyde 3-phosphate = D-erythrose 4-phosphate + beta-D-fructose 6-phosphate [RHEA:17053]
  Location: Cytoplasm
  Function: Transaldolase involved in the non-oxidative phase in the pentose phosphate pathway. Catalyzes the reversible conversion of sedoheptulose-7-phosphate and D-glyceraldehyde 3-phosphate into erythrose-4-phosphate and beta-D-fructose 6-phosphate. Transaldolase is important for the balance of metabolites in the pentose-phosphate pathway.
  Evidence for the pathway: by sequence model
